transcriptional regulator ToxR transcriptional regulator RegA (toxR, PA0707); also called regA

Organism: Pseudomonas aeruginosa PAO1
Location: Cytoplasmic Membrane
General function: positive regulation of transcription, DNA-templated

Gene Ontology:
Process: positive regulation of transcription, DNA-templated